EC 1.3.8.6, glutaryl-CoA dehydrogenase (SABIO-RK enzyme)
Other names: glutaryl-CoA:acceptor 2,3-oxidoreductase (decarboxylating); glutaryl coenzyme A dehydrogenase; glutaryl-CoA:(acceptor) 2,3-oxidoreductase (decarboxylating)
Class: Oxidoreductases > Acting on the CH-CH group of donors > With a flavin as acceptor

Reactions measured:
- FAD + Glutaryl-CoA <-> CO2 + Crotonoyl-CoA + FADH2
- Glutaryl-CoA + Acceptor <-> CO2 + Crotonoyl-CoA + Reduced acceptor
- Hexanoyl-CoA + Electron-transferring flavoprotein <-> CO2 + Reduced electron-transferring flavoprotein + trans-Pent-2-enoyl-CoA
- Glutaryl-CoA + Acceptor <-> Reduced acceptor + Glutaconyl-1-CoA
- Hexanoyl-CoA + Acceptor <-> trans-Hex-2-enoyl-CoA + Reduced acceptor
- Acceptor + Glutaramyl-CoA <-> Reduced acceptor + 5-Amino-5-oxopent-2-enoate
- Glutaryl-CoA + Electron-transferring flavoprotein <-> CO2 + Crotonoyl-CoA + Reduced electron-transferring flavoprotein
- 3-Methylbutanoyl-CoA + Electron-transferring flavoprotein <-> CO2 + 3-Methylcrotonyl-CoA + Reduced electron-transferring flavoprotein
- Octanoyl-CoA + Electron-transferring flavoprotein <-> CO2 + Reduced electron-transferring flavoprotein + trans-Hept-2-enoyl-CoA
- Butanoyl-CoA + Electron-transferring flavoprotein <-> CO2 + Reduced electron-transferring flavoprotein + trans-Prop-2-enoyl-CoA